Abnormal, Behavior leads to impaired, Larval development
Key event relationship 3459, AOP-Wiki
Upstream event: Abnormal, Behavior
Downstream event: impaired, Larval development

Part of:
- DBDPE-induced inhibition of mitochondrial complex Ⅰ leading to population decline via neurotoxicity and metabotoxicity. (AOP 564)